Automatic matches of the figure's words to Homo sapiens gene names (unchecked): GSK3A, GYS2, CALM3, PHKB, PGD, TKT, ALDOC, FAS, ACACB, GOT2, IDH3G, LDHB, SUCLG2, SDHA, SDHC

Caption: DDVP profoundly affects energy metabolism. The diagram illustrates the predicted effects of DDVP on carbohydrate metabolic processes. The effects of DDVP on glucokinase and the glucose transporter (shown in blue) are derived from the literature (see text). Clusters of small arrows adjacent to gene symbols (small caps) denote the direction of differential expression in exposed fish (red, down-regulation; green, up-regulation). Large arrows indicate the direction of biochemical processes or reactions. Green indicates a predicted increase, and red indicates a predicted decrease in the process. Gray arrows indicate no predicted change or an inability to predict a change. Proteins are shown in blue. Biological processes are labeled with large, pale gray capital letters. PPP: pentose phosphate pathway. βOX: βoxidation. FAS: fatty acid synthesis. GLU: gluconeogenesis. GLY: glycogenolysis/glycogen synthesis. Orange asterisks indicate points at which amino acids can enter carbohydrate metabolism by transamination. GSSG: oxidized glutathione. GSH: reduced glutathione. We excluded fbp1b from the metabolic map because its expression behavior appears to be confounded by high background transcription (data not shown)
Paper: Dichlorvos exposure results in large scale disruption of energy metabolism in the liver of the zebrafish, Danio rerio. Tri M. Bui-Nguyen, et al. BMC Genomics. 2015;16:853. PMC4619386, F6
Pathway figure: DDVP profoundly affects energy metabolism
